HIV-1 retropepsin (EC 3.4.23.16): catalytic mechanism

HIV-1 protease is an essential part of the viral replication machinery, responsible for processing translated proteins into functional enzymes. It is part of the apartyl protease family. It cleaves the amide bond of proteins between non-specific pairs of residues.
Reference protein: Gag-Pol polyprotein, gag-pol (P04585) of Human immunodeficiency virus type 1 group M subtype B (isolate HXB2) (HIV-1)
Reaction: water (CHEBI:15377) + dipeptide zwitterion (CHEBI:90799) => L-alpha-amino acid zwitterion (CHEBI:59869) + L-alpha-amino acid zwitterion (CHEBI:59869)

Catalytic residues:
- Gly515 (Gly27 in PDB 1a30 chain B, CATH 2.40.70.10), main-N: electrostatic stabiliser, hydrogen bond donor
- Asp513 (Asp25 in PDB 1a30 chain A, CATH 2.40.70.10): hydrogen bond acceptor, hydrogen bond donor, proton acceptor, proton donor
- Thr514 (Thr26 in PDB 1a30 chain A, CATH 2.40.70.10): electrostatic stabiliser, transition state stabiliser
- Thr514 (Thr26 in PDB 1a30 chain B, CATH 2.40.70.10): electrostatic stabiliser, transition state stabiliser
- Gly515 (Gly27 in PDB 1a30 chain A, CATH 2.40.70.10), main-N: electrostatic stabiliser, hydrogen bond donor
- Asp513 (Asp25 in PDB 1a30 chain B, CATH 2.40.70.10): hydrogen bond acceptor, hydrogen bond donor, proton acceptor, proton donor

Mechanism proposal 1 (rating 3 of 3): Equivalent aspartate residues from each chain are involved in catalysis. In the first step, one acts as a base to deprotonate the nucleophilic water molecule, while the other acts as an acid to protonate the carbonyl group and activate it. In the second step, the acid/base roles are reversed. The carbonyl group is reformed and the C-N bond of the substrate is broken. Both aspartate residues are required for catalytic activity. One must be protonated and the other deprotonated. Dissociation of the active dimeric form results in a complete loss of activity. Note that since this is a homodimer the assignment of chains A and B is arbitrary. Thr26/Thr26' and Gly27/Gly27' have previously been implicated in the catalytic mechanism. However, they are more likely to be involved in stabilising the active site (Thr26/Thr26') and positioning the substrate (Gly27/Gly27').
Step 1. Asp25A deprotonates water, which then attacks the carbonyl carbon of the peptide bond in a nucleophilic addition, the resulting oxyanion then deprotonates Asp25B.
Step 2. Asp25B deprotonates the alcohol group of the intermediate, initiating an elimination that cleaves the peptide bond. The N-terminal product then deprotonates Asp25A.
Chemical components: bimolecular nucleophilic addition, intermediate terminated, bimolecular elimination, overall product formed, native state of enzyme regenerated, intermediate collapse, overall reactant used, intermediate formation, proton transfer
References: Role of Conformational Fluctuations in the Enzymatic Reaction of HIV-1 Protease (PMID:12051929); Inhibition and catalytic mechanism of HIV-1 aspartic protease (PMID:8551523); High Resolution Crystal Structures of HIV-1 Protease with a Potent Non-peptide Inhibitor (UIC-94017) Active Against Multi-drug-resistant Clinical Strains (PMID:15066436); The active site of HIV-1 protease (PMID:11410934); A Combined Quantum/Classical Molecular Dynamics Study of the Catalytic Mechanism of HIV Protease (PMID:8780786); The 3-D structure of HIV-1 proteinase and the design of antiviral agents for the treatment of AIDS (PMID:2278102); Dynamic and Electrostatic Effects on the Reaction Catalyzed by HIV-1 Protease. (PMID:27935692)
